# Rho family-interacting cell polarization regulator
KEGG ortholog K24818
Symbol: RIPOR, FAM65

Diseases:
* Deafness, autosomal dominant (H00604)
* Deafness, autosomal recessive (H00605)

Functional classification:
* KEGG Orthology (KO) > Brite Hierarchies > Protein families: signaling and cellular processes > Cilium and associated proteins
* KEGG Orthology (KO) > Brite Hierarchies > Protein families: signaling and cellular processes > Domain-containing proteins not elsewhere classified
* Cilium and associated proteins > Other cilia and associated proteins > Stereociliary proteins
* Domain-containing proteins not elsewhere classified > Other domain-containing proteins > HEAT repeat domain-containing proteins

Genes in model organisms:
* Homo sapiens (human): RIPOR3, RIPOR1, RIPOR2
* Mus musculus (house mouse): Ripor2, Ripor3, Ripor1
* Rattus norvegicus (rat): Ripor1, Ripor2, Ripor3
* Danio rerio (zebrafish): ripor3, ripor2, ripor1

Cross-references:
* GO: 0071889

References:
* Dakour J et al. PL48: a novel gene associated with cytotrophoblast and lineage-specific HL-60 cell differentiation. Gene 185:153-7 (1997) PMID:9055809
* Mardakheh FK et al. RHO binding to FAM65A regulates Golgi reorientation during cell migration. J Cell Sci 129:4466-4479 (2016) doi:10.1242/jcs.198614
